yars1 (ZFIN:ZDB-GENE-030425-2)
GO-CAM causal activity model. Organism: Danio rerio.

Annotated activities:
- yars1 acts causally upstream of or within DNA damage response [PMID 25284223]
Other statements:
- yars1 (located in nucleus) [PMID 28069943]